Regulon: PuuR regulon
Species: Thermosipho melanesiensis BI429
Database: RegPrecise 3
Biological process: Spermidine biosynthesis
Effector: Putrescine
Regulator family: XRE
Regulator locus tag: Tmel_0572
Regulog: PuuR - Thermotogales
Regulator type: Transcription factor
Size: 7 genes in 1 operons
Method: comparative genomics reconstruction; positions are relative to the first gene's start codon

Regulated operons:
- puuR-speD-speE-potF-potA-potB-potC. Site: TTGTTTAGTATTATAGACAT at -32 (score 5.5). Genes: puuR (Tmel_0572): Predicted transcriptional regulator of spermidine biosynthesis, Xre family; speD (Tmel_0571): S-adenosylmethionine decarboxylase proenzyme (EC 4.1.1.50), prokaryotic class 1B; speE (Tmel_0570): Spermidine synthase (EC 2.5.1.16); potF (Tmel_0569): Spermidine Putrescine ABC transporter putrescine-binding protein PotF (TC 3.A.1.11.2); potA (Tmel_0568): Spermidine Putrescine transport ATP-binding protein PotA (TC 3.A.1.11.1); potB (Tmel_0567): Spermidine Putrescine ABC transporter permease component PotB (TC 3.A.1.11.1); potC (Tmel_0566): Spermidine Putrescine ABC transporter permease component potC (TC_3.A.1.11.1).
